MNXR170439: reaction in the MetaNetX namespace

Reaction: H(+) (MNXM1) + O2 (MNXM735438) + NADPH (MNXM738702) + a jasmonyl-L-isoleucinate (MNXM745548) = NADP(+) (MNXM5) + L-isoleucine-12-hydroxyjasmonate (MNXM745547) + H2O (WATER)
Mass and charge balanced.
Compounds:
- H(+) (MNXM1; mnx:PROTON), H, charge 1, SMILES [H+]
- O2 (MNXM735438; chebi:15379), O2, charge 0, SMILES O=O
- NADPH (MNXM738702; chebi:57783), C21H26N7O17P3, charge -4, SMILES NC(=O)C1=CN([C@@H]2O[C@H](COP(=O)([O-])OP(=O)([O-])OC[C@H]3O[C@@H](N4C=NC5=C4N=CN=C5N)[C@H](OP(=O)([O-])[O-])[C@@H]3O)[C@@H](O)[C@H]2O)C=CC1
- a jasmonyl-L-isoleucinate (MNXM745548; chebi:138627), C18H28NO4, charge -1, SMILES CC/C=C\CC1C(=O)CC[C@@H]1CC(=O)N[C@H](C(=O)[O-])[C@@H](C)CC
- NADP(+) (MNXM5; chebi:58349), C21H25N7O17P3, charge -3, SMILES NC(=O)C1=CC=C[N+]([C@@H]2O[C@H](COP(=O)([O-])OP(=O)([O-])OC[C@H]3O[C@@H](N4C=NC5=C4N=CN=C5N)[C@H](OP(=O)([O-])[O-])[C@@H]3O)[C@@H](O)[C@H]2O)=C1
- L-isoleucine-12-hydroxyjasmonate (MNXM745547; chebi:138626), C18H28NO5, charge -1, SMILES CC[C@H](C)[C@H](NC(=O)C[C@H]1CCC(=O)C1C/C=C\CCO)C(=O)[O-]
- H2O (WATER; mnx:WATER), H2O, charge 0, SMILES [H]O[H]

The same reaction in each source database:
- Rhea 55164: a jasmonyl-L-isoleucinate + NADPH + O2 + H(+) = L-isoleucine-12-hydroxyjasmonate + NADP(+) + H2O
